Automatic matches of the figure's words to Homo sapiens gene names (unchecked): ABCC2, ABCC6, VEGFA, HGF, STAT3, MMP1, SOX2, NANOG, TWIST1

Caption: STAT3 regulates the transcription of gene sets involved in cancer development.
Paper: Role of the JAK/STAT Pathway in Cervical Cancer: Its Relationship with HPV E6/E7 Oncoproteins. Adriana Gutiérrez-Hoya, et al. Cells. 2020 Oct;9(10):2297. PMC7602614, F3
Pathway figure: STAT3 regulates the transcription of gene sets involved in cancer development
